# The Lactocin S (Lactocin S) Family (TC 1.C.23)

Transporter Classification Database family. Class 1: Channels/Pores; subclass 1.C: Pore-Forming Toxins (Proteins and Peptides).

Many organisms synthesize proteins (or peptides) which are degraded to relatively small hydrophobic or amphipathic, bioactive peptides. These peptides exhibit antibiotic, fungicidal, virucidal, hemolytic and/or tumoricidal activities by interacting with membranes and forming transmembrane channels that allow the free flow of electrolytes, metabolites and water across the phospholipid bilayers. Most of these peptides appear to function in biological warfare. There are many designations given to these bioactive peptides. They include the magainins, cecropins, melittins, defensins, bacteriocidins, etc. The proteins in each family within this functional superfamily are homologous, but they exhibit little or no significant sequence similarity with members of the other families. Thus, each family may have evolved independently. However, certain common structural features observed between members of distinct families suggest that at least some of these families share a common ancestry.

The generalized transport reaction catalyzed by channel-forming amphipathic peptides is:

small solutes, electrolytes and water (in) small solutes, electrolytes and water (out).

Bacteriocins are bacterially produced peptide antibiotics with the ability to kill a limited range of bacteria, usually but not always those that are closely related to the producer bacterium. Many of them exhibit structural features typical of members of the eukaryotic channel-forming amphipathic peptides. That is, they are usually synthesized as small precursor proteins or peptides which are processed with proteolytic elimination of their N-terminal leader sequences, and the resultant mature peptides form one, two or more putative amphipathic transmembrane α-helical spanners (TMSs). For those with two TMSs, a characteristic hinge region that separates the two putative transmembrane segments is usually observed. A similar structural arrangement occurs in the two-TMS Cecropin A proteins (TC #1.C.17).

Many bacteriocins are encoded in operons that also encode an immunity protein and an ABC transport system (TC #3.A.1) with a protease domain at the N-terminus. The ABC systems export the bacteriocins while the protease domains cleave the N-terminal leader sequence. A few bacteriocins are exported by the type II general secretory pathway rather than by ABC-type export systems. In some cases, expression of the bacteriocin-encoding operon is induced by a bacteriocin-like peptide which acts in conjunction with a two component sensor kinase-response regulator to effect induction.

Class I lantibiotic bacteriocins are small membrane-active channel-forming peptides of less than 5 kDa. They contain the unusual amino acids lanthionine and β-methyl lanthionine, as well as dehydrated residues. One member of family 1.C.22 (TC #1.C.22.1.2) is the thiol-activated peptide, Lactococcin B, included in Class IIc by Klaenhammer (1993).

Many bacteriocins have been identified in addition to those tabulated in the TC system, but those listed are among the best characterized, with respect to evidence for channel formation in target bacterial membranes. Class III and IV bacteriocins (Klaenhammer, 1993) are large heat-labile proteins that function by mechanisms unrelated to those of the bacteriocins listed here.